ptpreb (ZFIN:ZDB-GENE-060503-263)
GO-CAM causal activity model. Organism: Danio rerio.

Annotated activities:
- ptpreb acts causally upstream of or within convergent extension involved in gastrulation [genetic interaction: PMID 20188722]